Curated chemical-gene interactions, Comparative Toxicogenomics Database
Organism: Oncorhynchus mykiss

The compound binds to protein:
- ESR1 (PMID 11162928)
- SHBG (PMID 11792437)

Interactions in context:
- the compound inhibits the reaction [Chlordecone results in increased expression of ESR1 mRNA] (PMID 8800639)
- the compound inhibits the reaction [Hexachlorocyclohexane results in increased expression of ESR1 mRNA] (PMID 8800639)
- the compound inhibits the reaction [nonylphenol results in increased expression of ESR1 mRNA] (PMID 8800639)

Compound: afimoxifene (MeSH C016601)
